EC 1.14.19.30: acyl-lipid (8-3)-desaturase (BRENDA) (part 2 of 2)

Yary, T.; Voutilainen, S.; Tuomainen, T.P.; Ruusunen, A.; Nurmi, T.; Virtanen, J.K. Omega-6 polyunsaturated fatty acids, serum zinc, delta-5- and delta-6-desaturase activities and incident metabolic syndrome (2017), J. Hum. Nutr. Diet., 30, 506-514 .
Organisms: Homo sapiens
Protein: FADS1 (O60427)
Source tissue: blood serum
Application: diagnostics (higher serum total n-6 polyunsaturated fatty acids, linoleic acid and arachidonic acid concentrations and delta-5-desaturase activity are associated with a lower risk of developing metabolic syndrome)
Names used: D5D; DELTA-5-desaturase

Fujimoto, J.; Okamoto, R.; Noguchi, N.; Hara, R.; Masada, S.; Kawamoto, T.; Nagase, H.; Tamura, Y.O.; Imanishi, M.; Takagahara, S.; Kubo, K.; Tohyama, K.; Iida, K.; Andou, T.; Miyahisa, I.; Matsui, J.; Hayashi, R.; Maekawa, T.; Matsunaga, N. Discovery of 3,5-diphenyl-4-methyl-1,3-oxazolidin-2-ones as novel, potent, and orally available DELTA-5 desaturase (D5D) inhibitors (2017), J. Med. Chem., 60, 8963-8981 .
Organisms: Homo sapiens, Mus musculus, Rattus norvegicus
Protein: FADS1 (O60427) [Homo sapiens]; Fads1 (Q920L1) [Mus musculus]
Inhibitors (-): 3,5-diphenyl-1,3-oxazolidin-2-one [Homo sapiens, Mus musculus, Rattus norvegicus]; 3-[(4S,5S)-5-(4-fluorophenyl)-4-methyl-2-oxo-1,3-oxazolidin-3-yl]benzonitrile (derivative with improved metabolic stability) [Homo sapiens, Mus musculus, Rattus norvegicus]; 5-[(4S,5S)-5-(4-fluorophenyl)-4-methyl-2-oxo-1,3-oxazolidin-3-yl]benzene-1,3-dicarbonitrile [Homo sapiens, Rattus norvegicus]; 5-[(4S,5S)-5-(4-fluorophenyl)-4-methyl-2-oxo-1,3-oxazolidin-3-yl]benzene-1,3-dicarbonitrile (inhibitor endowed with excellent DELTA5 desaturase binding affinity, cellular activity, and high oral bioavailability in a mouse. It exhibits robust in vivo hepatic arachidonic acid/dihomo-gamma-linolenic acid ratio reduction (a target engagement marker) in an atherosclerosis mouse model) [Mus musculus]
Localisation: microsome [Rattus norvegicus, Mus musculus, Homo sapiens]
Source tissue: liver [Rattus norvegicus, Mus musculus, Homo sapiens]
Application: medicine (Delta5 desaturase inhibitors are expected to drive anti-inflammatory properties through reduction of arachidonic acid biosynthesis and simultaneous accumulation of dihomo-gamma-linolenic acid) [Homo sapiens]
Names used: D5D [Rattus norvegicus, Mus musculus, Homo sapiens]; DELTA5 desaturase [Rattus norvegicus, Mus musculus, Homo sapiens]

Akter, S.; Kurotani, K.; Sato, M.; Hayashi, T.; Kuwahara, K.; Matsushita, Y.; Nakagawa, T.; Konishi, M.; Honda, T.; Yamamoto, S.; Hayashi, T.; Noda, M.; Mizoue, T. High serum phospholipid dihomo-gamma-linoleic acid concentration and low DELTA5-desaturase activity are associated with increased risk of type 2 diabetes among Japanese adults in the Hitachi Health Study (2017), J. Nutr., 147, 1558-1566 .
Organisms: Homo sapiens
Protein: FADS1 (O60427)
Source tissue: blood serum
Application: diagnostics (a higher serum concentration of the n-6 polyunsaturated fatty acid dihomo-gamma-linoleic acid and lower DELTA5-desaturase activity are associated with an increased risk of type 2 diabetes, independent of BMI, in Japanese adults); medicine (a higher serum concentration of the n-6 polyunsaturated fatty acid dihomo-gamma-linoleic acid and lower DELTA5-desaturase activity are associated with an increased risk of type 2 diabetes, independent of BMI, in Japanese adults)

Liu, H.; Guo, Z.; Zheng, H.; Wang, S.; Wang, Y.; Liu, W.; Zhang, G. Functional characterization of a DELTA5-like fatty acyl desaturase and its expression during early embryogenesis in the noble scallop Chlamys nobilis Reeve (2014), Mol. Biol. Rep., 41, 7437-7445 .
Organisms: Mimachlamys nobilis
Protein: A0A060IIA2
Substrates and products: the enzyme can desaturate C20:4(n-3) and C20:3(n-6) to C20:5(n-3) and C20:4(n-6) respectively, displaying a DELTA5 desaturation activity
Cloning: expression in Saccharomyces cerevisiae

Pickens, C.A.; Matsuo, K.H.; Fenton, J.I. Relationship between body mass index, C-peptide, and Delta-5-desaturase enzyme activity estimates in adult males (2016), PLoS ONE, 11, e0149305 .
Organisms: Homo sapiens
Protein: FADS1 (O60427)
Function: metabolism (the C-peptide (a protein cleaved from pro-insulin) may function in regulating DELTA-5 desaturase enzyme activity. Relationship between body mass index, C-peptide, and DELTA-5-desaturase enzyme activity estimates in adult males)
Source tissue: blood plasma
Names used: D5D; DELTA-5-desaturase

Abdul Hamid, N.K.; Carmona-Antonanzas, G.; Monroig, O.; Tocher, D.R.; Turchini, G.M.; Donald, J.A. Isolation and functional characterisation of a fads2 in Rainbow Trout (Oncorhynchus mykiss) with DELTA5 desaturase activity (2016), PLoS ONE, 11, e0150770 .
Organisms: Oncorhynchus mykiss
Protein: V9ITC5
Substrates and products: expression of the fasd2b in yeast generates a protein that converts eicosatetraenoic acid (20:4n-3) to eicosapentaenoic acid (20:5n-3), and functions as a monofunctional DELTA5 desaturase. The enzyme does not show any DELTA8 desaturase activity
Source tissue: adipose tissue; brain; gill; heart; hindgut; intestine; kidney; liver; muscle; pyloric cecum; stomach
Subunits: x * 52480, calculated from sequence
Cloning: expression in Saccharomyces cerevisiae (strain INVSc1)
Names used: DELTA5 desaturase; fads2b